Engineering of P450s to Create Novel Reactions and their Potential Applications.The missing steps within the taxol metabolic pathway are indicated with a dotted line, and P450s are suggested to be involved in these steps
Engineering Plant Cytochrome P450s for Enhanced Synthesis of Natural Products: Past Achievements and Future Perspectives. Yi Shang, et al. Plant Commun. 2020 Jan 13;1(1):100012. PMC7747987, F1

Engineering of P450s to Create Novel Reactions and their Potential Applications.The missing steps within the taxol metabolic pathway are indicated with a dotted line, and P450s are suggested to be involved in these steps. Two pathway P450s, T5αH and T10βH, which have substrates similar to those of the missing P450s (indicated with red backbone), are suitable for engineering to acquire new activities that can fill the pathway gap.
